# O16-antigen biosynthesis beta-1,6-galactofuranosyltransferase
KEGG ortholog K23072
Symbol: wbbI
EC: 2.4.1.-

## Pathways
* O-Antigen repeat unit biosynthesis (map00542)

## Functional classification
* KEGG Orthology (KO) > Brite Hierarchies > Protein families: metabolism > Lipopolysaccharide biosynthesis proteins
* Lipopolysaccharide biosynthesis proteins > O-antigen repeat unit

## Genes in model organisms
* Escherichia coli K-12 MG1655: wbbI

## References
* Stevenson G et al. Structure of the O antigen of Escherichia coli K-12 and the sequence of its rfb gene cluster. J Bacteriol 176:4144-56 (1994) PMID:7517391
* Wing C et al. Expression and initial characterization of WbbI, a putative D-Galf:alpha-D-Glc beta-1,6-galactofuranosyltransferase from Escherichia coli K-12. Org Biomol Chem 4:3945-50 (2006) doi:10.1039/b609455d
